(R)-pantothenate biosynthesis in Prochlorococcus marinus (strain MIT 9312)

Class: Cofactor biosynthesis

Sub-pathway: (R)-pantoate from 3-methyl-2-oxobutanoate
Step 1 of 2: 3-methyl-2-oxobutanoate hydroxymethyltransferase, gene panB (PMT9312_1406), UniProt Q319H9, EC 2.1.2.11
  (6R)-5,10-methylene-5,6,7,8-tetrahydrofolate + 3-methyl-2-oxobutanoate + H2O = 2-dehydropantoate + (6S)-5,6,7,8-tetrahydrofolate [RHEA:11824]
  Cofactors: Mg(2+)
  Location: Cytoplasm
  Function: Catalyzes the reversible reaction in which hydroxymethyl group from 5,10-methylenetetrahydrofolate is transferred onto alpha-ketoisovalerate to form ketopantoate.
  Evidence for the pathway: by sequence model

Sub-pathway: (R)-pantothenate from (R)-pantoate and beta-alanine
Step 1 of 1: Bifunctional pantoate ligase/cytidylate kinase, gene panC/cmk (PMT9312_1682), UniProt Q318F2, EC 6.3.2.1, 2.7.4.25
  (R)-pantoate + beta-alanine + ATP = (R)-pantothenate + AMP + diphosphate + H(+) [RHEA:10912]
  CMP + ATP = CDP + ADP [RHEA:11600]
  dCMP + ATP = dCDP + ADP [RHEA:25094]
  Location: Cytoplasm
  Evidence for the pathway: by sequence model
